 tryptophan synthase, α subunit (Tryptophan synthase alpha chain, trpA, UniProt P0A877)

Organism: Escherichia coli K-12
EC: 4.2.1.20

Reactions catalysed
(1S,2R)-1-C-(indol-3-yl)glycerol 3-phosphate => D-Glyceraldehyde 3-phosphate + Indole

Reactions it takes part in
Tryptophan synthase α chain =>  tryptophan synthase, α subunit

Function
Involved in catalytic activity. The alpha subunit is responsible for the aldol cleavage of indoleglycerol phosphate to indole and glyceraldehyde 3- phosphate.